SLC11A2
Organism: Homo sapiens
Protein name: Natural resistance-associated macrophage protein 2

Ligands in cell-cell communication lists:
- Iron: listed by MEBOCOST; metabolite transporter; PMID 23506870